A compound

Properties:
* Formula: C15H17N3O6
* Exact mass: 335.1117
* Mol weight: 335.31

Reactions:
* S-Adenosyl-L-methionine + this compound <=> S-Adenosyl-L-homocysteine + Mitomycin A (R11191, EC 2.1.1.316)

This compound is 7-Demethylmitomycin A.
KEGG compound C21163
Also called: 6-Demethylmitomycin A

Cross-references:
* PubChem: 313369423
